atat1 (ZFIN:ZDB-GENE-040426-2120)
GO-CAM causal activity model. Organism: Danio rerio.

Annotated activities:
- atat1 acts causally upstream of or within alpha-tubulin acetylation [mutant phenotype: PMID 20829795]